Trimetaphan camsilate (JAN/INN)
KEGG drug D00612
Also called: Trimetaphan camsylate; Arfonad (TN)

## Properties
* Formula: C22H25N2OS. C10H15O4S
* Exact mass: 596.2379
* Mol weight: 596.80

## Efficacy
* Antihypertensive

## Targets
* CHRNA10

## Pathways of the targets
* Neuroactive ligand-receptor interaction (hsa04080)

## Class
* Cardiovascular agent
* DG01695  Ganglion-blocking antiadrenergic

## Classification
* Anatomical Therapeutic Chemical (ATC) classification > C CARDIOVASCULAR SYSTEM > C02 ANTIHYPERTENSIVES > C02B ANTIADRENERGIC AGENTS, GANGLION-BLOCKING > C02BA Sulfonium derivatives > C02BA01 Trimetaphan
* Drug groups > Cardiovascular agent > DG01695  Ganglion-blocking antiadrenergic > DG00251  Trimetaphan
* Target-based classification of drugs > Ion channels > Ligand-gated ion channels > Acetylcholine (nicotinic) > CHRNA10

## Comment
* Sulfonium derivative
* ATC code: C02BA01
* Chemical structure group: DG00251

## Cross-references
* CAS: 68-91-7
* PubChem: 7847678
* LigandBox: D00612
* NIKKAJI: J215.239H
